References for The Halogen Bond-mediated Chloride Ion Synthetic Carrier (HBCIC) Family (TC 2.B.62)
============================================================

Costa, P.J. (2021). Transmembrane Anion Transport Mediated by Halogen Bonds: Using Off-Center Charges. Methods Mol Biol 2315: 273-284.